purmorphamine
Rattus norvegicus, Comparative Toxicogenomics Database, MeSH C470893

Interactions in context:
- purmorphamine inhibits the reaction [propionic acid results in increased expression of ACHE protein] (PMID 33906504)
- purmorphamine inhibits the reaction [propionic acid results in increased expression of BAX protein] (PMID 33906504)
- purmorphamine inhibits the reaction [propionic acid results in decreased expression of BCL2 protein] (PMID 33906504)
- purmorphamine inhibits the reaction [propionic acid results in increased expression of CASP3 protein] (PMID 33906504)
- purmorphamine inhibits the reaction [propionic acid results in increased expression of IL1B protein] (PMID 33906504)
- purmorphamine inhibits the reaction [propionic acid results in decreased expression of MBP protein] (PMID 33906504)
- purmorphamine inhibits the reaction [propionic acid results in increased expression of TNF protein] (PMID 33906504)

Effects on cell and tissue processes:
- purmorphamine inhibits the reaction [[propionic acid results in increased detection of oxidative stress] which results in decreased abundance of Glutathione], in Brain (PMID 33906504)
- purmorphamine inhibits the reaction [[propionic acid results in increased detection of oxidative stress] which results in decreased superoxide dismutase activity], in Brain (PMID 33906504)
- purmorphamine inhibits the reaction [[propionic acid results in increased detection of oxidative stress] which results in increased abundance of Malondialdehyde], in Brain (PMID 33906504)
- purmorphamine inhibits the reaction [[propionic acid results in increased detection of oxidative stress] which results in increased abundance of Nitrites], in Brain (PMID 33906504)
- purmorphamine inhibits the reaction [[propionic acid results in increased detection of oxidative stress] which results in increased expression of ACHE protein], in Brain (PMID 33906504)
- purmorphamine inhibits the reaction [propionic acid affects learning] (PMID 33906504)
- purmorphamine inhibits the reaction [propionic acid results in decreased locomotion involved in locomotory behavior] (PMID 33906504)
- purmorphamine inhibits the reaction [propionic acid affects memory] (PMID 33906504)
- purmorphamine inhibits the reaction [propionic acid results in decreased myelination], in Brain (PMID 33906504)
- purmorphamine inhibits the reaction [[propionic acid affects neurotransmitter metabolic process] which results in decreased abundance of Acetylcholine], in Brain (PMID 33906504)
- purmorphamine inhibits the reaction [[propionic acid affects neurotransmitter metabolic process] which results in decreased abundance of Dopamine], in Brain (PMID 33906504)
- purmorphamine inhibits the reaction [[propionic acid affects neurotransmitter metabolic process] which results in decreased abundance of Serotonin], in Brain (PMID 33906504)
- purmorphamine inhibits the reaction [[propionic acid affects neurotransmitter metabolic process] which results in increased abundance of Glutamic Acid], in Brain (PMID 33906504)
- purmorphamine inhibits the reaction [propionic acid results in decreased superoxide dismutase activity], in Brain (PMID 33906504)
